# 1-Methyl-4-phenyl-1,2,3,6-tetrahydropyridine
KEGG compound C04599
Also called: MPTP

## Properties
  Formula: C12H15N
  Exact mass: 173.1204
  Mol weight: 173.25

## Reactions
  1-Methyl-4-phenyl-1,2,3,6-tetrahydropyridine + NADPH + H+ + Oxygen <=> 1-Methyl-4-phenyl-1,2,3,6-tetrahydropyridine N-oxide + NADP+ + H2O (R04523, EC 1.14.13.8)

## Pathways
  Parkinson disease (map05012)
  Pathways of neurodegeneration - multiple diseases (map05022)

## Cross-references
  CAS: 28289-54-5
  PubChem: 7196
  NIKKAJI: J22.909A
